Reaction: Succinyl-Ala-Ala-Pro-Phe (MNXM169143) + 4-nitroaniline (MNXM2087) = Succinyl-Ala-Ala-Pro-Phe-p-nitroanilide (MNXM169144) + H2O (WATER)
Not balanced or not checked.
Compounds:
- Succinyl-Ala-Ala-Pro-Phe (MNXM169143; sabiorkM:27564)
- 4-nitroaniline (MNXM2087; chebi:17064), C6H6N2O2, charge 0, SMILES NC1=CC=C([N+](=O)[O-])C=C1
- Succinyl-Ala-Ala-Pro-Phe-p-nitroanilide (MNXM169144; sabiorkM:27565), C30H36N6O9, charge 0, SMILES C[C@H](N=C(O)[C@H](C)N=C(O)CCC(=O)O)C(=O)N1CCC[C@H]1C(O)=N[C@@H](CC1=CC=CC=C1)C(=O)NC1=CC=C([N+](=O)[O-])C=C1
- H2O (WATER; mnx:WATER), H2O, charge 0, SMILES [H]O[H]

The same reaction in each source database:
- SABIO-RK: H2O + Succinyl-Ala-Ala-Pro-Phe-p-nitroanilide = 4-Nitroaniline + Succinyl-Ala-Ala-Pro-Phe

Names: chymotrypsin; cathepsin G; subtilisin; peptidylprolyl isomerase
EC numbers: 3.4.21.1 (chymotrypsin); 3.4.21.20 (cathepsin G); 3.4.21.62 (subtilisin); 5.2.1.8 (peptidylprolyl isomerase)
Source identifiers: SABIO-RK 12321
MetaNetX MNXR131225
